Organism: Mus musculus
Source: CellChatDB v2

Ligand -> receptor pairs (+ joins subunits):
Lrfn4 -> Ptprd (cell-cell contact; PMID 29674953, 23916315)
Lrfn4 -> Ptprf (cell-cell contact; PMID 29674953, 23916315)
Lrfn4 -> Ptprs (cell-cell contact; PMID 29674953, 23916315)
Lrfn5 -> Ptprd (cell-cell contact; PMID 29674953, 23916315)
Lrfn5 -> Ptprf (cell-cell contact; PMID 29674953, 23916315)
Lrfn5 -> Ptprs (cell-cell contact; PMID 29674953, 23916315)
Lrrc4b -> Ptprd (cell-cell contact; PMID 29674953, 23916315)
Lrrc4b -> Ptprs (cell-cell contact; PMID 29674953, 23916315)
Lrrc4c -> Ptprf (cell-cell contact; PMID 29674953, 23916315)
Lrrtm4 -> Ptprs (cell-cell contact; PMID 31995730)
Ptprs -> Ntrk3 (secreted signaling; PMID 21262467, 25385546)

Ligand-side genes: Lrfn4 (Leucine-rich repeat and fibronectin type-III domain-containing protein 4); Lrfn5 (Leucine-rich repeat and fibronectin type-III domain-containing protein 5); Lrrc4b (Leucine-rich repeat-containing protein 4B); Lrrc4c (Leucine-rich repeat-containing protein 4C); Lrrtm4 (Leucine-rich repeat transmembrane neuronal protein 4); Ptprs (Receptor-type tyrosine-protein phosphatase S)
Receptor genes: Ntrk3 (NT-3 growth factor receptor); Ptprd (Receptor-type tyrosine-protein phosphatase delta); Ptprf (Receptor-type tyrosine-protein phosphatase F); Ptprs (Receptor-type tyrosine-protein phosphatase S)

Signalling family: PTPR signalling